EC 1.13.12.18: dinoflagellate luciferase

Reaction catalysed:
- dinoflagellate luciferin + O2 = oxidized dinoflagellate luciferin + hnu + H2O + H(+)
Comments:
- A luciferase from dinoflagelates such as Gonyaulax polyhedra, Lingulodinium polyedrum, Noctiluca scintillans, and Pyrocystis lunula.
- It is a single protein with three luciferase domains.
- The luciferin is strongly bound by a luciferin binding protein above a pH of 7.
Class: Oxidoreductases (EC 1.-.-.-) > Acting on single donors with incorporation of molecular oxygen (oxygenases). The oxygen incorporated need not be derived from O2 (EC 1.13.-.-) > With incorporation of one atom of oxygen (internal monooxygenases or internal mixed function oxidases) (EC 1.13.12.-)
Rhea reactions: dinoflagellate luciferin + O2 = oxidized dinoflagellate luciferin + hnu + H2O + H(+) (RHEA:28775)

Swiss-Prot proteins (1 in 1 organisms):
- Lingulaulax polyedra (Dinoflagellate) (Lingulodinium polyedra): O77206
